# splicing regulator ARVCF
KEGG ortholog K28154
Symbol: ARVCF

[Functional classification]
  KEGG Orthology (KO) > Brite Hierarchies > Protein families: genetic information processing > Spliceosome
  Spliceosome > Other splicing related proteins > Spliceosome associated proteins (SAPs) > Other SAPs

[Genes in model organisms]
  Homo sapiens (human): ARVCF
  Mus musculus (house mouse): Arvcf
  Rattus norvegicus (rat): Arvcf
  Danio rerio (zebrafish): arvcfb, arvcfa

[Cross-references]
  GO: 0045296

[References]
  Sirotkin H et al. Identification of a new human catenin gene family member (ARVCF) from the region deleted in velo-cardio-facial syndrome. Genomics 41:75-83 (1997) PMID:9126485
